COS1 (SGD:S000005280)
GO-CAM causal activity model. Organism: Saccharomyces cerevisiae S288C.

Annotated activities:
- COS1 acts in protein transport to vacuole involved in ubiquitin-dependent protein catabolic process via the multivesicular body sorting pathway [PMID 25942624]
- COS1 has no recorded molecular function [GO_REF:0000015]
Other statements:
- COS1 (located in endosome) [PMID 25942624]
- COS1 (located in fungal-type vacuole membrane) [PMID 22842922]
- COS1 (located in fungal-type vacuole) [PMID 26928762]